# Cardiac valvular dysplasia
KEGG disease H02375
Category: Congenital malformation

Cardiac valvular dysplasia (CVDP) is non-syndromic severe congenital valve malformation. The identification of loss-of-function mutations in the PLD1 gene in two unrelated families with CVDP has been reported.

## Genes
- (CVDP1) PLD1 (phospholipase D1)
- (CVDP2) ADAMTS19 (ADAM metallopeptidase with thrombospondin type 1 motif 19)

## Subgroups
- Cardiac valvular defect, developmental (CVDD)

## Classification
- Human diseases in ICD-11 classification > 20 Developmental anomalies > Structural developmental anomalies primarily affecting one body system > Structural developmental anomalies of the circulatory system > Structural developmental anomaly of heart or great vessels > LA89  Functionally univentricular heart

## Cross-references
- ICD-11: LA89.Y
- MeSH: C565882
- OMIM: 212093 620067

## References
- Ta-Shma A et al. Congenital valvular defects associated with deleterious mutations in the PLD1 gene. J Med Genet 54:278-286 (2017) PMID:27799408 [CVDP1]
- Massadeh S et al. ADAMTS19-associated heart valve defects: Novel genetic variants consolidating a recognizable cardiac phenotype. Clin Genet 98:56-63 (2020) PMID:32323311 [CVDP2]
